AKT2 (Homo sapiens): relations recorded in HumanCyc
The pairs below are inferred automatically from reactions and complexes. Any citations are for those, not for the pair itself.

AKT2 catalyses a step that follows the step catalysed by OGA [PMID 11788610].